Organism: Bacillus mycoides (strain KBAB4) (Bacillus weihenstephanensis)

Sub-pathway: L-tryptophan from chorismate
Step 2 of 5: Anthranilate phosphoribosyltransferase, gene trpD (BcerKBAB4_1146), UniProt A9VJV9, EC 2.4.2.18
  N-(5-phospho-beta-D-ribosyl)anthranilate + diphosphate = 5-phospho-alpha-D-ribose 1-diphosphate + anthranilate [RHEA:11768]
  Cofactors: Mg(2+)
  Function: Catalyzes the transfer of the phosphoribosyl group of 5-phosphorylribose-1-pyrophosphate (PRPP) to anthranilate to yield N-(5'-phosphoribosyl)-anthranilate (PRA).
  Evidence for the pathway: by sequence model
Step 3 of 5: N-(5'-phosphoribosyl)anthranilate isomerase, gene trpF (BcerKBAB4_1148), UniProt A9VJW1, EC 5.3.1.24
  N-(5-phospho-beta-D-ribosyl)anthranilate = 1-(2-carboxyphenylamino)-1-deoxy-D-ribulose 5-phosphate [RHEA:21540]
  Evidence for the pathway: by sequence model
Step 4 of 5: Indole-3-glycerol phosphate synthase, gene trpC (BcerKBAB4_1147), UniProt A9VJW0, EC 4.1.1.48
  1-(2-carboxyphenylamino)-1-deoxy-D-ribulose 5-phosphate + H(+) = (1S,2R)-1-C-(indol-3-yl)glycerol 3-phosphate + CO2 + H2O [RHEA:23476]
  Evidence for the pathway: by sequence model
Step 5 of 5: Tryptophan synthase alpha chain, gene trpA (BcerKBAB4_1150), UniProt A9VJW3, EC 4.2.1.20
  (1S,2R)-1-C-(indol-3-yl)glycerol 3-phosphate + L-serine = D-glyceraldehyde 3-phosphate + L-tryptophan + H2O [RHEA:10532]
  Evidence for the pathway: by sequence model
Step 5 of 5: Tryptophan synthase beta chain, gene trpB (BcerKBAB4_1149), UniProt A9VJW2, EC 4.2.1.20
  (1S,2R)-1-C-(indol-3-yl)glycerol 3-phosphate + L-serine = D-glyceraldehyde 3-phosphate + L-tryptophan + H2O [RHEA:10532]
  Cofactors: pyridoxal 5'-phosphate
  Function: The beta subunit is responsible for the synthesis of L-tryptophan from indole and L-serine.
  Evidence for the pathway: by sequence model

Pathway: L-tryptophan biosynthesis (amino-acid biosynthesis) in Bacillus mycoides (strain KBAB4) (Bacillus weihenstephanensis).
